DIO2
Type: protein
Organism: Homo sapiens
Identifier: Q92813
Protein name: Type II iodothyronine deiodinase

Curated causal relations that act on it:
1. 3',5'-cyclic AMP (small molecule) increases the expression of DIO2 (indirect).
  Evidence (PMID 29892818; Homo sapiens): Dio2 is a cAMP responsive gene. Thus, any signaling pathway or molecule that increases cAMP concentration will stimulate D2 activity.
2. FOXO3 (Forkhead box protein O3) increases the expression of DIO2 by transcriptional regulation (indirect).
  Evidence (PMID 20978344): Forkhead box O3 (FoxO3) was identified as a key molecule inducing D2 expression and thereby increasing intracellular T3 production. Accordingly, FoxO3-depleted primary myoblasts also had a differentiation deficit that could be rescued by high levels of T3.
3. UBE2G2 (Ubiquitin-conjugating enzyme E2 G2) destabilizes DIO2 by ubiquitination at Lys244 (KIAYLGGkGPFSYNL), Lys237 (VCIVQRQkIAYLGGK).
  Evidence (PMID 29892818; Homo sapiens, thyroid gland): ER residency places D2 physically close to an array of proteins that interact and modify the D2 molecule via ubiquitination and targeting to the proteasomal system, explaining its relatively short half-life. Both ubiquitin conjugases UBC6 and or UBC7 interact with D2 and support D2 ubiquitination. Two Lys residues in D2 are involved in this process, K237 and K244.
4. UBE2J1 (Ubiquitin-conjugating enzyme E2 J1) destabilizes DIO2 by ubiquitination at Lys237 (VCIVQRQkIAYLGGK), Lys244 (KIAYLGGkGPFSYNL).
  Evidence (PMID 29892818; Homo sapiens, thyroid gland): ER residency places D2 physically close to an array of proteins that interact and modify the D2 molecule via ubiquitination and targeting to the proteasomal system, explaining its relatively short half-life. Both ubiquitin conjugases UBC6 and or UBC7 interact with D2 and support D2 ubiquitination. Two Lys residues in D2 are involved in this process, K237 and K244.